# Nav1.5 voltage-gated sodium channel complex, SCN3B-SCN4B variant
Organism: Homo sapiens
Complex Portal accession: CPX-8672
Assembly: Heterotrimer

Voltage-gated sodium (Nav) channel required for the initiation and transmission of electrical impulses and carries Na+ inward across an excitable membrane. SNCA5 channels are found primarily in the heart. Rapid depolarization of the cardiac cell membrane results in the fast (within tenths of a microsecond) opening of Nav1.5 channels triggering the excitation-contraction coupling. The complex also helps determine the duration of the action potential, since some Nav1.5 channels may re-open during the plateau phase, generating a persistent, late inward current.

Properties: The heterotrimeric channel consists of a single pore-forming alpha subunit, a non-covalently linked beta1 or beta3 subunit, and a covalently disulfide-linked beta2 or beta4 subunit. The alpha-subunit has 24 transmembrane segments organized into four domains, each of which contains 6 segments (S1-S6). The first four segments (S1-S4) of each domain form the voltage-sensor domain, and S5, S6 and the pore-loop between them form the central pore through which Na+ ions travel down their electrochemical gradient..The intracellular ends of the four pore-lining S6 helices form an activation gate at the intracellular surface of the membrane whilst the loop connecting domains III and IV forms an inactivation gate.

Gene Ontology: voltage-gated sodium channel complex (GO:0001518); voltage-gated sodium channel activity (GO:0005248); membrane depolarization during action potential (GO:0086010)

Components:
SCN5A (Sodium channel protein type 5 subunit alpha, UniProt Q14524), 1 copy
SCN4B (Sodium channel regulatory subunit beta-4, UniProt Q8IWT1), 1 copy
SCN3B (Sodium channel regulatory subunit beta-3, UniProt Q9NY72), 1 copy

Disease: A bundle branch block refers to a defect of the heart's electrical conduction system in which the bundle branch may cease to conduct electrical impulses appropriately. This results in altered pathways for ventricular depolarization. Since the electrical impulse can no longer use the preferred pathway across the bundle branch, it may move instead through muscle fibers in a way that both slows the electrical movement and changes the directional propagation of the impulses. As a result, there is a loss of ventricular synchrony, ventricular depolarization is prolonged, and there may be a corresponding drop in cardiac output. When heart failure is present, a specialized pacemaker may be used to resynchronize the ventricles [EFO:0004138]; An autosomal dominant condition caused by mutation(s) in the SCN5A gene, encoding sodium channel protein type 5 subunit alpha. It is characterized by a prolonged QT interval that may result in torsade de pointes, ventricular fibrillation and/or sudden cardiac death [MONDO:0011377]; A genetically heterogeneous condition characterized by complete or incomplete right bundle branch block accompanied by ST elevation in leads V1-V3. There is a high incidence of ventricular arrhythmia that may result in sudden death [MONDO:0015263].; A constellation of signs and symptoms which may include syncope, fatigue, dizziness, and alternating periods of bradycardia and atrial tachycardia, which is caused by sinoatrial node dysfunction. [MONDO:0001823].; A rare, genetic, cardiac rhythm disease characterized by ventricular fibrillation in the absence of any structural or functional heart disease, or known repolarization abnormalities. The presence of J waves is associated with a higher risk of nocturnal ventricular fibrillation events and a higher risk of recurrence [MONDO:0100234].; A genetic form of heart disease that occurs when heart (cardiac) muscle becomes thin and weakened in at least one chamber of the heart, causing the open area of the chamber to become enlarged (dilated). As a result, the heart is unable to pump blood as efficiently as usual. To compensate, the heart attempts to increase the amount of blood being pumped through the heart, leading to further thinning and weakening of the cardiac muscle. Over time, this condition results in heart failure [MONDO:0016333].
Rhea reactions: RHEA:34963
Reactome: R-HSA-443632
Evidence: biological system reconstruction evidence based on paralogy evidence used in manual assertion (ECO:0005546)
References: PMID 22473783, PMID 22992729, PMID 30190309, PMID 20398673